trans-2-Chloro-4-carboxymethylenebut-2-en-1,4-olide + Hydrochloric acid <=> 2,5-Dichloro-cis,cis-muconate
KEGG reaction R05392

Equation
trans-2-Chloro-4-carboxymethylenebut-2-en-1,4-olide + Hydrochloric acid <=> 2,5-Dichloro-cis,cis-muconate

Compounds
  Hydrochloric acid (C01327, HCl)
  trans-2-Chloro-4-carboxymethylenebut-2-en-1,4-olide (C04729, C6H3ClO4)
  2,5-Dichloro-cis,cis-muconate (C07095, C6H4Cl2O4)

Substrate-product pairs
  trans-2-Chloro-4-carboxymethylenebut-2-en-1,4-olide / 2,5-Dichloro-cis,cis-muconate (RC01358)

Pathways
  Chlorocyclohexane and chlorobenzene degradation (map00361)
  Metabolic pathways (map01100)
  Microbial metabolism in diverse environments (map01120)

Enzymes
  chloromuconate cycloisomerase (EC 5.5.1.7)

Orthologs
  chloromuconate cycloisomerase (K01860)
